21S rRNA (uridine(2791)-2'-O)-methyltransferase
Rhea reaction RHEA:42728

Enzyme classification: EC 2.1.1.168, 21S rRNA (uridine(2791)-2'-O)-methyltransferase
Equation: uridine(2791) in 21S rRNA + S-adenosyl-L-methionine = 2'-O-methyluridine(2791) in 21S rRNA + S-adenosyl-L-homocysteine + H(+)
Left side:
- uridine(2791) in 21S rRNA: GENERIC:10204; reactive part UMP residue (CHEBI:65315, position 2791)
- S-adenosyl-L-methionine [S-adenosyl-L-methionine zwitterion]: CHEBI:59789; formula C15H23N6O5S, charge 1; SMILES C[S+](CC[C@H]([NH3+])C(=O)[O-])C[C@H]1O[C@@H](n2cnc3c(N)ncnc32)[C@H](O)[C@@H]1O
Right side:
- 2'-O-methyluridine(2791) in 21S rRNA: GENERIC:10205; reactive part 2'-O-methyluridine 5'-phosphate residue (CHEBI:74478, position 2791)
- S-adenosyl-L-homocysteine [S-adenosyl-L-homocysteine zwitterion]: CHEBI:57856; formula C14H20N6O5S, charge 0; SMILES Nc1ncnc2c1ncn2[C@@H]1O[C@H](CSCC[C@H]([NH3+])C(=O)[O-])[C@@H](O)[C@H]1O
- H(+) [hydron]: CHEBI:15378; formula H, charge 1; SMILES [H+]
Reaction SMILES (left to right): *O[C@H]1[C@@H](O)[C@H](N2C=CC(=O)NC2=O)O[C@@H]1COP(*)(=O)[O-].C[S+](CC[C@H]([NH3+])C(=O)[O-])C[C@H]1O[C@@H](N2C=NC3=C2N=CN=C3N)[C@H](O)[C@@H]1O>>*O[C@H]1[C@@H](OC)[C@H](N2C=CC(=O)NC2=O)O[C@@H]1COP(*)(=O)[O-].NC1=NC=NC2=C1N=CN2[C@@H]1O[C@H](CSCC[C@H]([NH3+])C(=O)[O-])[C@@H](O)[C@H]1O.[H+]
Status: approved, chemically balanced.
Gene Ontology function: GO:0008650 rRNA (uridine-2'-O-ribose)-methyltransferase activity
Cross-references: MetaCyc RXN-11580
Specific form of: a uridine in 21S rRNA + S-adenosyl-L-methionine = a 2'-O-methyluridine in 21S rRNA + S-adenosyl-L-homocysteine + H(+) (RHEA:47760)

Enzymes curated in Swiss-Prot (1 proteins, 1 organisms):
- Saccharomyces cerevisiae (strain ATCC 204508 / S288c) (Baker's yeast): MRM2, rRNA methyltransferase 2, mitochondrial (P53123; experimental; PMID:11867542)

Literature: PMID:11867542
